iCstr1054FB23 (BioModels MODEL2304270001): Reactions with no subsystem (part 4 of 8)
Organism: Corynebacterium striatum
1228 reactions and 418 genes.

430. Propanediol dehydratase, EC 4.2.1.28
   (S)-Propane-1,2-diol -> H2O + Propanal  (default)
   MetaNetX MNXR103104

431. Aldehyde dehydrogenase (propanal, NADP)
   H2O + NADP+ + Propanal -> 2 H+ + NADPH + Propionate (n-C3:0)  (default)
   Genes: I6I11_07350
   MetaNetX MNXR95754

432. Acetyl-CoA synthase (propionate), EC 6.2.1.17
   ATP + CoA + Propionate (n-C3:0) -> AMP + Propanoyl-CoA + Diphosphate  (default)
   Genes: I6I11_00360
   MetaNetX MNXR95222

433. Propionate kinase, EC 2.7.2.15
   ADP + Propanoyl phosphate <-> ATP + Propionate (n-C3:0)  (default)
   Genes: I6I11_07215 or I6I11_06820
   MetaNetX MNXR95897

434. AMP nucleosidase, EC 3.2.2.4
   AMP + H2O -> Adenine + Alpha-D-Ribose 5-phosphate  (default)
   Genes: I6I11_09595
   MetaNetX MNXR95827

435. Purine-nucleoside phosphorylase (Adenosine)
   Adenosine + Phosphate <-> Adenine + Alpha-D-Ribose 1-phosphate  (default)
   Genes: I6I11_05175

436. Purine-nucleoside phosphorylase (Deoxyadenosine)
   Deoxyadenosine + Phosphate <-> 2-Deoxy-D-ribose 1-phosphate + Adenine  (default)
   Genes: I6I11_05175

437. Deoxyuridine phosphorylase
   Deoxyuridine + Phosphate <-> 2-Deoxy-D-ribose 1-phosphate + Uracil  (default)
   Genes: I6I11_05175

438. Purine-nucleoside phosphorylase (Deoxyguanosine)
   Deoxyguanosine + Phosphate <-> 2-Deoxy-D-ribose 1-phosphate + Guanine  (default)
   Genes: I6I11_05175

439. Purine-nucleoside phosphorylase (Deoxyinosine)
   Deoxyinosine + Phosphate <-> 2-Deoxy-D-ribose 1-phosphate + Hypoxanthine  (default)
   Genes: I6I11_05175

440. Purine-nucleoside phosphorylase (Inosine)
   Inosine + Phosphate <-> Hypoxanthine + Alpha-D-Ribose 1-phosphate  (default)
   Genes: I6I11_05175

441. Purine-nucleoside phosphorylase
   Phosphate + N Ribosylnicotinamide <-> Nicotinamide + Alpha-D-Ribose 1-phosphate + H+  (default)
   Genes: I6I11_05175

442. Purine-nucleoside phosphorylase (Xanthosine)
   Phosphate + Xanthosine <-> Alpha-D-Ribose 1-phosphate + Xanthine  (default)
   Genes: I6I11_05175

443. Uracil export via facillitated diffusion (periplasm)
   Uracil (ura_c) -> Uracil (ura_p)  (default)

444. Uracil transport in via proton symport (periplasm)
   H+ (h_p) + Uracil (ura_p) -> H+ (h_c) + Uracil (ura_c)  (default)
   Genes: I6I11_03785
   Rhea 29239, 29240; MetaNetX MNXR105148

445. AMP transport inout via proton symport
   AMP (amp_e) + H+ (h_e) -> AMP (amp_c) + H+ (h_c)  (default)
   MetaNetX MNXR95831

446. GlcNAc-anhMurNAc transport via diffusion (extracellular to periplasm)
   N-Acetyl-D-glucosamine(anhydrous)N-Acetylmuramic acid (anhgm_e) <-> N-Acetyl-D-glucosamine(anhydrous)N-Acetylmuramic acid (anhgm_p)  (default)
   MetaNetX MNXR95839

447. Ap4A synthetase, EC 2.7.7
   2 ATP + H+ -> P1,P4-Bis(5'-adenosyl) tetraphosphate + Diphosphate  (default)
   Genes: I6I11_06965 or I6I11_08645
   Rhea 34935, 34936; MetaNetX MNXR95858

448. ARBT6Pt
   Arbutin 6-phosphate (arbt6p_e) <-> Arbutin 6-phosphate (arbt6p_c)  (default)

449. Arbutin transport via PEPPyr PTS
   Arbutin + Phosphoenolpyruvate -> Arbutin 6-phosphate + Pyruvate  (default)
   Genes: I6I11_03765 and I6I11_03780
   Rhea 34943, 34944; MetaNetX MNXR95932

450. L-arginine transport via ABC system, EC 3.6.3.21
   L-Arginine + ATP + H2O -> ADP + L-Arginine + H+ + Phosphate  (default)
   Genes: I6I11_02985 or I6I11_02990 or (I6I11_02985 and I6I11_02990) or (I6I11_03855 and I6I11_02990)
   Rhea 29879, 29880; MetaNetX MNXR95952

451. Arginine/ornithine antiporter (periplasm)
   L-Arginine (arg__L_p) + L-Ornithine (orn__L_c) <-> L-Arginine (arg__L_c) + L-Ornithine (orn__L_p)  (default)
   Genes: I6I11_00555
   Rhea 34991, 34992; MetaNetX MNXR95946

452. Arginine racemase
   L-Arginine <-> D-Arginine  (default)

453. D Amino acid dehydrogenase  arg D
   D-Arginine + FAD + H2O -> 2-Oxoarginine + FADH2 + Ammonium + 2 H+  (default)
   Genes: I6I11_03625

454. ARGtiDF
   L-Arginine (arg__L_e) <-> L-Arginine (arg__L_c)  (default)
   Genes: I6I11_12865
   Rhea 32143, 32144; MetaNetX MNXR95951

455. Ornithine transport via ABC system (periplasm), EC 3.6.3.21
   ATP + H2O + L-Ornithine -> ADP + H+ + L-Ornithine + Phosphate  (default)
   Genes: I6I11_02990
   Rhea 29883, 29884; MetaNetX MNXR102222

456. Ornithine cyclodeaminase
   L-Ornithine -> H+ + Ammonia + L-Proline  (default)
   Genes: I6I11_12985

457. PROR
   L-Proline <-> D-Proline  (default)

458. D Amino acid dehydrogenase  pro D
   FAD + D-Proline -> 1-Pyrroline-2-carboxylate + FADH2 + 3 H+  (default)
   Genes: I6I11_03625

459. 1 Pyrroline 2 carboxylate cyclation
   5-Amino-2-oxopentanoate <-> 1-Pyrroline-2-carboxylate + H2O + H+  (default)
   Genes: none (spontaneous)

460. Delta1 piperideine 2 carboxylate reductase
   1-Pyrroline-2-carboxylate + 2 H+ + NADPH -> NADP+ + L-Proline  (default)

461. ORNR
   L-Ornithine -> D-Ornithine  (default)

462. D Amino acid dehydrogenase  orn D
   FAD + H2O + D-Ornithine -> 5-Amino-2-oxopentanoate + FADH2 + Ammonium + 2 H+  (default)
   Genes: I6I11_03625

463. Ornithine transport via diffusion
   L-Ornithine (orn__L_e) <-> L-Ornithine (orn__L_c)  (default)
   Genes: I6I11_12865
   MetaNetX MNXR102223

464. Staphyloferrin A synthase
   2 ATP + 2 Citrate + 3 H+ + L-Ornithine -> 2 AMP + 2 Diphosphate + Staphyloferrin A  (default)

465. Siderophore Mediated Iron Acquisition: Staphyloferrin A export
   ATP + H2O + Staphyloferrin A -> ADP + H+ + Phosphate + Staphyloferrin A  (default)
   Genes: I6I11_12170

466. Staphyloferrin A Mediated Iron Acquisition
   Fe2+ + Staphyloferrin A <-> Iron bound extracellular staphyloferrin A + 2 H+  (default)
   Genes: I6I11_12170

467. Siderophore Mediated Iron Acquisition: Staphyloferrin B transport via ABC
   ATP + H2O + Iron bound extracellular staphyloferrin A + H+ -> ADP + Fe2+ + Phosphate + Staphyloferrin A  (default)
   Genes: I6I11_12170

468. Iron (Fe+2) transport out via proton antiport (periplasm)
   Fe2+ (fe2_c) + H+ (h_p) -> Fe2+ (fe2_p) + H+ (h_c)  (default)
   Genes: I6I11_00810
   Rhea 29439, 29440; MetaNetX MNXR99506

469. Iron (II) transport via ABC system (GTP) (periplasm)
   Fe2+ + GTP + H2O -> Fe2+ + GDP + H+ + Phosphate  (default)
   Genes: I6I11_12035 or I6I11_02715
   MetaNetX MNXR99502

470. Iron(II) transport out via antiport (periplasm)
   Fe2+ (fe2_c) + H+ (h_p) + Potassium (k_p) -> Fe2+ (fe2_p) + H+ (h_c) + Potassium (k_c)  (default)
   Genes: I6I11_11930
   MetaNetX MNXR99507

471. Iron (II) transport via ABC system (periplasm)
   ATP + Fe2+ + H2O -> ADP + Fe2+ + H+ + Phosphate  (default)
   Genes: I6I11_02715 or I6I11_05750 or (I6I11_01895 and I6I11_01905)
   MetaNetX MNXR99504

472. FETRANS
   Iron(II) mycobactin T + 6 H+ <-> Fe2+ + Mycobactin T  (default)
   MetaNetX MNXR99588

473. Iron (II) transport via diffusion (extracellular to periplasm)
   Fe2+ (fe2_e) <-> Fe2+ (fe2_p)  (default)
   Genes: I6I11_02715
   Rhea 28486, 28487; MetaNetX MNXR99505

474. Ferrypyoverdine  dissociation reduction  Pputida specific
   2 Ferrypyoverdine P putida KT2440 specific + Reduced pyrroloquinoline-quinone <-> 2 Fe2+ + 2 H+ + Pyrroloquinoline-quinone + 2 Pyoverdine P putida specific  (default)

475. PhenylethylalcoholPQQ oxidoreductase
   Phenylethyl alcohol + Pyrroloquinoline-quinone -> Phenylacetaldehyde + Reduced pyrroloquinoline-quinone  (default)

476. Phenylacetaldehyde transport via ABC system  periplasm
   ATP + H2O + Phenylacetaldehyde -> ADP + H+ + Phenylacetaldehyde + Phosphate  (default)
   Genes: I6I11_02700

477. Aryl alcohol dehydrogenase
   NADH + Phenylacetaldehyde + H+ <-> NAD+ + Phenylethyl alcohol  (default)
   Genes: I6I11_00535

478. Cytochrome c reductase  pqq dependent
   2 Ferricytochrome c C42H52FeN8O6S2 + Reduced pyrroloquinoline-quinone -> 2 Ferrocytochrome c C42H53FeN8O6S2 + Pyrroloquinoline-quinone + 26 H+  (default)

479. CYO1b
   2 Ferrocytochrome c C42H53FeN8O6S2 + 0.5 O2 + 26 H+ -> 2 Ferricytochrome c C42H52FeN8O6S2 + H2O  (default)
   Genes: I6I11_02235 and I6I11_04820 and I6I11_04830 and I6I11_06375
   MetaNetX MNXR96966

480. L LACD
   2 Ferricytochrome c C42H52FeN8O6S2 + L-Lactate -> 2 Ferrocytochrome c C42H53FeN8O6S2 + Pyruvate + 26 H+  (default)
   Genes: I6I11_13520
   MetaNetX MNXR101095

481. Pyoverdine export system
   ATP + H2O + Pyoverdine P putida specific -> ADP + H+ + Phosphate + Pyoverdine P putida specific  (default)
   Genes: I6I11_11925

482. Ferripyoverdine complex formation  P putida KT2440 specific
   Iron (Fe3+) + Pyoverdine P putida specific <-> Ferrypyoverdine P putida KT2440 specific  (default)
   Genes: none (spontaneous)

483. Ferrypioverdine  Pputida specific  Ton dependent transport
   Ferrypyoverdine P putida KT2440 specific (fe3pyovd_kt_e) + H+ (h_p) -> Ferrypyoverdine P putida KT2440 specific (fe3pyovd_kt_p) + H+ (h_c)  (default)

484. Potassium transport out via proton antiport (periplasm)
   H+ (h_p) + Potassium (k_c) -> H+ (h_c) + Potassium (k_p)  (default)
   Genes: I6I11_07100
   Rhea 29467, 29468; MetaNetX MNXR100939

485. Cadmium (Cd+2) transport out via proton antiport (periplasm)
   Cadmium (cd2_c) + H+ (h_p) + Potassium (k_p) -> Cadmium (cd2_p) + H+ (h_c) + Potassium (k_c)  (default)
   Genes: I6I11_11930
   MetaNetX MNXR96498

486. Cadmium (Cd+2) transport via diffusion (extracellular to periplasm)
   Cadmium (cd2_e) <-> Cadmium (cd2_p)  (default)
   Rhea 28707, 28708; MetaNetX MNXR96499

487. Cadmium (+2) transport in via permease (no H+)
   Cadmium (cd2_p) -> Cadmium (cd2_c)  (default)
   Rhea 28707, 28708; MetaNetX MNXR96499

488. Cadmium transport out via ABC system, EC 3.6.3.3, 3.6.3.46
   ATP + Cadmium + H2O -> ADP + Cadmium + H+ + Phosphate  (default)
   Genes: I6I11_08890
   Rhea 12132, 12133; MetaNetX MNXR96495

489. Cadmium (Cd+2) ABC transporter (periplasm), EC 3.6.3.3, 3.6.3.46
   ATP + Cadmium + H2O -> ADP + Cadmium + H+ + Phosphate  (default)
   Genes: I6I11_08890
   Rhea 12132, 12133; MetaNetX MNXR96495

490. Cadmium (Cd+2) transport out via proton antiport (periplasm)
   Cadmium (cd2_c) + H+ (h_p) -> Cadmium (cd2_p) + H+ (h_c)  (default)
   Genes: I6I11_00810
   Rhea 28739, 28740; MetaNetX MNXR96497

491. Potassium transport out via proton antiport
   H+ (h_e) + Potassium (k_c) -> H+ (h_c) + Potassium (k_e)  (default)
   Genes: I6I11_07105 or I6I11_07110 or I6I11_07125 or I6I11_04335
   Rhea 29467, 29468; MetaNetX MNXR100939

492. Potassium reversible transport  via proton symport
   H+ (h_e) + Potassium (k_e) -> H+ (h_c) + Potassium (k_c)  (default)
   Genes: I6I11_08615 or I6I11_09900 or I6I11_09895
   Rhea 28490, 28491; MetaNetX MNXR100951

493. Cobalt transport out via proton antiporter (periplasm)
   Co2+ (cobalt2_c) + H+ (h_p) + Potassium (k_p) -> Co2+ (cobalt2_p) + H+ (h_c) + Potassium (k_c)  (default)
   Genes: I6I11_11930
   MetaNetX MNXR96822

494. Cobalt II transport via ABC system periplasm I
   ATP + Co2+ + H2O -> ADP + Co2+ + H+ + Phosphate  (default)
   Genes: I6I11_03880
   Rhea 32779, 32780; MetaNetX MNXR96862

495. Cobalt (Co+2) ABC transporter (periplasm)
   ATP + Co2+ + H2O -> ADP + Co2+ + H+ + Phosphate  (default)
   Genes: I6I11_08890 or I6I11_03880
   Rhea 32779, 32780; MetaNetX MNXR96819

496. Cobalt (Co+2) transport out via proton antiport (periplasm)
   Co2+ (cobalt2_c) + H+ (h_p) -> Co2+ (cobalt2_p) + H+ (h_c)  (default)
   Genes: I6I11_00810
   MetaNetX MNXR96820

497. Cobalt (Co+2) transport via diffusion (extracellular to cytoplasm)
   Co2+ (cobalt2_c) <-> Co2+ (cobalt2_e)  (default)
   Genes: I6I11_02600
   Rhea 28578, 28579; MetaNetX MNXR96821

498. Cobalt transport via ABC system
   ATP + Co2+ + H2O -> ADP + Co2+ + H+ + Phosphate  (default)
   Genes: I6I11_10980 or I6I11_11360 or I6I11_03880 or I6I11_06035 or (I6I11_03410 and I6I11_03880 and I6I11_03885)
   Rhea 32779, 32780; MetaNetX MNXR96862

499. Potassium transport in via proton symport (periplasm)
   H+ (h_p) + Potassium (k_p) -> H+ (h_c) + Potassium (k_c)  (default)
   Genes: I6I11_13125 or I6I11_09895
   Rhea 28490, 28491; MetaNetX MNXR100951

500. Potassium/sodium symport system (periplasm)
   Potassium (k_p) + Sodium (na1_p) -> Potassium (k_c) + Sodium (na1_c)  (default)
   Genes: I6I11_09895

501. Nickel transport out via antiport (periplasm)
   H+ (h_p) + Potassium (k_p) + Nickel (ni2_c) -> H+ (h_c) + Potassium (k_c) + Nickel (ni2_p)  (default)
   Genes: I6I11_11930
   MetaNetX MNXR101957

502. Nickel transport via diffusion (extracellular to periplasm)
   Nickel (ni2_e) <-> Nickel (ni2_p)  (default)
   Rhea 29831, 29832; MetaNetX MNXR101958

503. Nickel transport via ABC system (uptake, periplasm), EC 3.6.3.24
   ATP + H2O + Nickel -> ADP + H+ + Nickel + Phosphate  (default)
   Genes: I6I11_03880 or I6I11_05590 or I6I11_06035 or (I6I11_05590 and I6I11_05580)
   Rhea 15557, 15558; MetaNetX MNXR101959

504. Nickle (Ni+2) ABC transporter (periplasm), EC 3.6.3.24
   ATP + H2O + Nickel -> ADP + H+ + Nickel + Phosphate  (default)
   Genes: I6I11_08890
   Rhea 15557, 15558; MetaNetX MNXR101955

505. Nickle (Ni+2) transport out via proton antiport (periplasm)
   H+ (h_p) + Nickel (ni2_c) -> H+ (h_c) + Nickel (ni2_p)  (default)
   Genes: I6I11_00810
   MetaNetX MNXR101956

506. Zinc transport out via antiport (periplasm)
   H+ (h_p) + Potassium (k_p) + Zinc (zn2_c) -> H+ (h_c) + Potassium (k_c) + Zinc (zn2_p)  (default)
   Genes: I6I11_11930
   MetaNetX MNXR105279

507. Zinc (Zn+2) transport via ABC system (periplasm), EC 3.6.3.5
   ATP + H2O + Zinc -> ADP + H+ + Phosphate + Zinc  (default)
   Genes: I6I11_11095 or I6I11_06835 or (I6I11_11085 and I6I11_11095) or (I6I11_11095 and I6I11_11090)
   Rhea 29795, 29796; MetaNetX MNXR105281

508. Zinc (Zn+2) ABC transporter, efflux (periplasm), EC 3.6.3.5
   ATP + H2O + Zinc -> ADP + H+ + Phosphate + Zinc  (default)
   Genes: I6I11_08890
   Rhea 20621, 20622; MetaNetX MNXR105277

509. Zinc (Zn+2) transport out via proton antiport (periplasm)
   H+ (h_p) + Zinc (zn2_c) -> H+ (h_c) + Zinc (zn2_p)  (default)
   Genes: I6I11_00810
   Rhea 28839, 28840; MetaNetX MNXR105278

510. Ornithine transport via diffusion (extracellular to periplasm)
   L-Ornithine (orn__L_e) <-> L-Ornithine (orn__L_p)  (default)
   MetaNetX MNXR102223

511. L-arginine transport via ABC system (periplasm), EC 3.6.3.21
   L-Arginine + ATP + H2O -> ADP + L-Arginine + H+ + Phosphate  (default)
   Genes: I6I11_02990 or I6I11_03840 or (I6I11_02985 and I6I11_02990)
   Rhea 29879, 29880; MetaNetX MNXR95952

512. L-ascorbate transport via PEP:Pyr PTS
   L-Ascorbate + Phosphoenolpyruvate + H+ -> L-ascorbate-6-phosphate + Pyruvate  (default)
   Genes: I6I11_12720

513. L-asparagine transport via ABC system
   L-Asparagine + ATP + H2O -> ADP + L-Asparagine + H+ + Phosphate  (default)
   Genes: I6I11_02985 or I6I11_02990
   MetaNetX MNXR96065

514. Arsenite transporter via sodium antiport (periplasm)
   Arsenite (aso3_c) + Sodium (na1_p) -> Arsenite (aso3_p) + Sodium (na1_c)  (default)
   Genes: I6I11_05825
   MetaNetX MNXR96071

515. Arsenite transport via diffusion (extracellular to periplasm)
   Arsenite (aso3_e) <-> Arsenite (aso3_p)  (default)
   MetaNetX MNXR96073

516. Arsenite transport via diffusion (extracellular to cytoplasm)
   Arsenite (aso3_c) <-> Arsenite (aso3_e)  (default)

517. L-aspartate transport via ABC system, EC 3.6.3.21
   L-Aspartate + ATP + H2O -> ADP + L-Aspartate + H+ + Phosphate  (default)
   Genes: I6I11_02985 or I6I11_02990 or (I6I11_02985 and I6I11_02990)
   Rhea 29039, 29040; MetaNetX MNXR96103

518. L aspartate reversible transport via proton symport
   L-Aspartate (asp__L_e) + H+ (h_e) -> L-Aspartate (asp__L_c) + H+ (h_c)  (default)
   Genes: I6I11_13195
   MetaNetX MNXR96106

519. L-aspartate transport via diffusion (extracellular to periplasm)
   L-Aspartate (asp__L_e) <-> L-Aspartate (asp__L_p)  (default)
   MetaNetX MNXR96107

520. L-aspartate transport via ABC system (periplasm), EC 3.6.3.21
   L-Aspartate + ATP + H2O -> ADP + L-Aspartate + H+ + Phosphate  (default)
   Genes: I6I11_03855 or I6I11_03840 or (I6I11_03410 and I6I11_03855) or (I6I11_03855 and I6I11_03840)
   Rhea 29039, 29040; MetaNetX MNXR96103

521. L-asparate transport via proton symport (3 H) (periplasm)
   L-Aspartate (asp__L_p) + 3 H+ (h_p) -> L-Aspartate (asp__L_c) + 3 H+ (h_c)  (default)
   Genes: I6I11_02455 or I6I11_02710
   MetaNetX MNXR96105

522. ATP amine hydrolysis (spontaneous), EC 3.5.4.17, 3.5.4.18
   ATP + H2O + H+ -> ITP + Ammonium  (default)
   Genes: none (spontaneous)
   Rhea 13037, 13038; KEGG R00088; MetaNetX MNXR96130

523. Adentylate kinase (ITP)
   AMP + ITP <-> ADP + IDP  (default)
   Rhea 29867, 29868; MetaNetX MNXR95453

524. ATP synthase (four protons for one ATP) (periplasm), EC 3.6.3.14
   ADP + 4 H+ + Phosphate <-> ATP + H2O + 3 H+  (default)
   Genes: I6I11_01420 or I6I11_01450
   MetaNetX MNXR96136

525. Beta Alanine transport in via proton symport
   Beta-Alanine (ala_B_e) + H+ (h_e) -> Beta-Alanine (ala_B_c) + H+ (h_c)  (default)
   Genes: I6I11_00995
   Rhea 29459, 29460; MetaNetX MNXR96212

526. Beta-alanine transport via diffusion (extracellular to periplasm)
   Beta-Alanine (ala_B_e) <-> Beta-Alanine (ala_B_p)  (default)
   MetaNetX MNXR95682

527. Beta-alanine transport in via proton symport (periplasm)
   Beta-Alanine (ala_B_p) + H+ (h_p) -> Beta-Alanine (ala_B_c) + H+ (h_c)  (default)
   Genes: I6I11_00995
   Rhea 29459, 29460; MetaNetX MNXR96212

528. Transport of (r)-3-hydroxybutanoate [extraorganism-cytosol](passive)
   (R)-3-Hydroxybutanoate (bhb_p) + H+ (h_p) -> (R)-3-Hydroxybutanoate (bhb_c) + H+ (h_c)  (default)
   Genes: I6I11_00410
   MetaNetX MNXR96249

529. MCBTS3
   ATP + (R)-3-Hydroxybutanoate + 2 L-Lysine + 2 NADP+ + 3.5 O2 + Octanoyl-CoA (n-C8:0CoA) + Salicylate + L-Serine -> ADP + Carboxymycobactin T (R=8 carbon, final carbon is carboxyl group) + CO2 + CoA + 5 H2O + 4 H+ + 2 NADPH + Phosphate  (default)
   Genes: I6I11_07060
   MetaNetX MNXR101410

530. CMCBTFL
   Carboxymycobactin T (R=8 carbon, final carbon is carboxyl group) + Iron (Fe3+) -> Iron(III) chelated carboxymycobactin T (R=8 carbon, final carbon is carboxyl group) + 2 H+  (default)
   Genes: I6I11_13185 and I6I11_13190 and I6I11_01635
   MetaNetX MNXR96798

531. CMCBTFU
   Iron(III) chelated carboxymycobactin T (R=8 carbon, final carbon is carboxyl group) + 2 H+ -> Carboxymycobactin T (R=8 carbon, final carbon is carboxyl group) + Iron (Fe3+)  (default)
   Genes: I6I11_13185 and I6I11_13190 and I6I11_01635
   MetaNetX MNXR96799

532. Carboxymycobactin secretion  to periplasm
   Carboxymycobactin T (R=8 carbon, final carbon is carboxyl group) (cmcbtt_c) + H+ (h_p) -> Carboxymycobactin T (R=8 carbon, final carbon is carboxyl group) (cmcbtt_p) + H+ (h_c)  (default)

533. Carboxymycobactin secretion  to extracellular
   Carboxymycobactin T (R=8 carbon, final carbon is carboxyl group) (cmcbtt_p) + H+ (h_p) -> Carboxymycobactin T (R=8 carbon, final carbon is carboxyl group) (cmcbtt_e) + H+ (h_c)  (default)

534. Ferric dicitrate chelation
   2 Citrate + Iron (Fe3+) + 12 H+ <-> Fe(III)dicitrate  (default)
   Genes: none (spontaneous)

535. Ferric iron uptake, plasma membrane
   Iron (Fe3+) (fe3_e) <-> Iron (Fe3+) (fe3_c)  (default)
   Genes: I6I11_00540 or (I6I11_00545 and I6I11_03270)
   Rhea 34971, 34972; MetaNetX MNXR99522

536. R 3 Hydroxy acid transport diffusion C40   periplasm
   (R)-3-Hydroxybutanoate (bhb_p) <-> (R)-3-Hydroxybutanoate (bhb_c)  (default)

537. BMNt
   Bimane (bmn_c) <-> Bimane (bmn_e)  (default)
   MetaNetX MNXR96313

538. Butyrate transport via diffusion (extracellular to periplasm)
   Butyrate (n-C4:0) (but_e) <-> Butyrate (n-C4:0) (but_p)  (default)
   MetaNetX MNXR96352

539. Butyrate transport via proton symport, reversible (periplasm)
   Butyrate (n-C4:0) (but_p) + H+ (h_p) -> Butyrate (n-C4:0) (but_c) + H+ (h_c)  (default)
   Genes: I6I11_13435
   MetaNetX MNXR96353

540. Butyrate transport via sodium symport (periplasm)
   Butyrate (n-C4:0) (but_p) + Sodium (na1_p) -> Butyrate (n-C4:0) (but_c) + Sodium (na1_c)  (default)
   Genes: I6I11_13435
   MetaNetX MNXR96354

541. Benzoate transport (diffusion)
   Benzoate (bz_e) <-> Benzoate (bz_c)  (default)
   Genes: none (spontaneous)
   Rhea 32811, 32812; MetaNetX MNXR96370

542. Benzoate transport via diffusion (extracellular to periplasm)
   Benzoate (bz_e) <-> Benzoate (bz_p)  (default)
   Rhea 32811, 32812; MetaNetX MNXR96370

543. Benzoate transport in via proton symport (periplasm)
   Benzoate (bz_p) + H+ (h_p) -> Benzoate (bz_c) + H+ (h_c)  (default)
   Genes: I6I11_08385
   MetaNetX MNXR96371

544. Calcium (Ca+2) transport via diffusion (extracellular to periplasm), EC 3.6.3.8
   Calcium (ca2_e) <-> Calcium (ca2_p)  (default)
   Rhea 29671, 29672; MetaNetX MNXR96436

545. Calcium transport via ABC system (periplasm), EC 3.6.3.8
   ATP + Calcium + H2O -> ADP + Calcium + H+ + Phosphate  (default)
   Rhea 18105, 18106; MetaNetX MNXR96434

546. Catalase  periplasm
   2 Hydrogen peroxide -> 2 H2O + O2  (default)
   Genes: I6I11_10200

547. L-Cysteinylglycine (Cys-Gly) transport via ABC system (periplasm)
   ATP + Cys Gly + H2O -> ADP + Cys Gly + H+ + Phosphate  (default)
   Genes: (I6I11_10385 and I6I11_05580) or (I6I11_05585 and I6I11_05590) or (I6I11_05585 and I6I11_05590 and I6I11_05580)
   MetaNetX MNXR96656

548. Choline sulfate transport in via ABC system
   ATP + Choline sulfate + H2O -> ADP + Choline sulfate + H+ + Phosphate  (default)
   Genes: I6I11_07320
   MetaNetX MNXR96706

549. CHOLINE-SULFATASE-RXN, EC 3.1.6.6
   Choline sulfate + H2O -> Choline + H+ + Sulfate  (default)
   Rhea 20820, 20821; KEGG R01028; MetaNetX MNXR96704

550. T00114b
   ATP + Choline + H2O -> ADP + Choline + H+ + Phosphate  (default)
   Genes: I6I11_07305 and I6I11_07310 and I6I11_07315 and I6I11_07320

551. Choline transport via ABC system
   ATP + Choline + H2O -> ADP + Choline + H+ + Phosphate  (default)
   Genes: I6I11_07320 or (I6I11_07305 and I6I11_07310 and I6I11_07315 and I6I11_07320)
   Rhea 38715, 38716; MetaNetX MNXR96691

552. Choline transport via proton antiport (periplasm)
   Choline (chol_c) + H+ (h_p) -> Choline (chol_p) + H+ (h_c)  (default)

553. Choline transport via ABC system (periplasm)
   ATP + Choline + H2O -> ADP + Choline + H+ + Phosphate  (default)
   Genes: I6I11_03410
   Rhea 38715, 38716; MetaNetX MNXR96691

554. Choline transport via proton symport (periplasm)
   Choline (chol_p) + H+ (h_p) -> Choline (chol_c) + H+ (h_c)  (default)
   Genes: I6I11_09695
   Rhea 28843, 28844; MetaNetX MNXR96692

555. Choline transport via proton symport
   Choline (chol_e) + H+ (h_e) -> Choline (chol_c) + H+ (h_c)  (default)
   Genes: I6I11_09695
   Rhea 28843, 28844; MetaNetX MNXR96692

556. Chloride (Cl-1) transport via diffusion (extracellular to periplasm)
   Chloride (cl_e) <-> Chloride (cl_p)  (default)
   Rhea 29823, 29824; MetaNetX MNXR96797

557. Chloride ion transport in via diffusion (periplasm)
   Chloride (cl_p) -> Chloride (cl_c)  (default)

558. CO2 transporter via diffusion
   CO2 (co2_e) <-> CO2 (co2_c)  (default)
   Genes: none (spontaneous)
   MetaNetX MNXR96810

559. CO2 transport via diffusion (extracellular to periplasm)
   CO2 (co2_e) <-> CO2 (co2_p)  (default)
   Genes: none (spontaneous)
   MetaNetX MNXR96810

560. CO2 transporter via diffusion (periplasm)
   CO2 (co2_p) <-> CO2 (co2_c)  (default)
   Genes: none (spontaneous)
   MetaNetX MNXR96810

561. L-carnitine transport via ABC system
   ATP + L-Carnitine + H2O -> ADP + L-Carnitine + H+ + Phosphate  (default)
   Genes: I6I11_07320 or (I6I11_07305 and I6I11_07310 and I6I11_07315 and I6I11_07320)
   Rhea 38719, 38720; MetaNetX MNXR96905

562. Carnitine 3 dehydrogenase
   L-Carnitine + NAD+ -> 3 dehydrocarnitine + H+ + NADH  (default)

563. CT6PT
   CTP + D-Tagatose 6-phosphate -> CDP + H+ + D-Tagatose 1,6-biphosphate  (default)

564. Cyanide transport via diffusion (extracellular to periplasm)
   Hydrogen cyanide (cyan_e) <-> Hydrogen cyanide (cyan_p)  (default)
   MetaNetX MNXR96957

565. Cyanate transport via proton symport  periplasm
   Hydrogen cyanide (cyan_p) + H+ (h_p) -> Hydrogen cyanide (cyan_c) + H+ (h_c)  (default)
   Genes: I6I11_00205

566. L-cysteine transport via ABC system, EC 3.6.3.21
   ATP + L-Cysteine + H2O -> ADP + L-Cysteine + H+ + Phosphate  (default)
   Genes: I6I11_02985 or I6I11_02990 or (I6I11_02985 and I6I11_03410)
   Rhea 29783, 29784; MetaNetX MNXR97025

567. L-cysteine transport via diffusion (extracellular to periplasm)
   L-Cysteine (cys__L_e) <-> L-Cysteine (cys__L_p)  (default)
   Rhea 29655, 29656; MetaNetX MNXR97029

568. L-cysteine uptake via ABC system (periplasm), EC 3.6.3.21
   ATP + L-Cysteine + H2O -> ADP + L-Cysteine + H+ + Phosphate  (default)
   Genes: I6I11_02990
   Rhea 29783, 29784; MetaNetX MNXR97025

569. Cytochrome oxidase bd (ubiquinol-8: 2 protons)
   2 H+ + 0.5 O2 + Ubiquinol-8 -> H2O + 2 H+ + Ubiquinone-8  (default)
   Genes: (I6I11_06595 and I6I11_06600) or (I6I11_06595 and I6I11_06605)
   MetaNetX MNXR97031

570. D-alanine transport via proton symport
   D-Alanine (ala__D_e) + H+ (h_e) -> D-Alanine (ala__D_c) + H+ (h_c)  (default)
   Genes: I6I11_12800 or I6I11_04355 or I6I11_06145
   Rhea 28903, 28904; MetaNetX MNXR97135

571. DATP amine hydrolysis (spontaneous)
   DATP + H2O + H+ -> DITP(4-) + Ammonium  (default)
   Genes: none (spontaneous)
   MetaNetX MNXR97174

572. Decanoate transport via diffusion (extracellular to periplasm)
   Decanoate (n-C10:0) (dca_e) <-> Decanoate (n-C10:0) (dca_p)  (default)
   MetaNetX MNXR97181

573. Fatty-acid-CoA ligase (decanoate transport via vectoral Co-A coupling)
   ATP + CoA + Decanoate (n-C10:0) + H+ -> AMP + Decanoyl-CoA (n-C10:0CoA) + H+ + Diphosphate  (default)
   Genes: I6I11_10825 or I6I11_10835
   MetaNetX MNXR99142

574. Fatty-acid-CoA thioesterase (decanoate), EC 3.1.2.2
   Decanoyl-CoA (n-C10:0CoA) + H2O -> CoA + Decanoate (n-C10:0) + H+  (default)
   Genes: I6I11_03225
   MetaNetX MNXR99127

575. DCTP deaminase, EC 3.5.4.13
   CTP + H2O + H+ -> Ammonium + UTP  (default)
   Genes: I6I11_07475
   Rhea 30335, 30336; KEGG R00568; MetaNetX MNXR97202

576. Deoxycytidine transport in via proton symport
   Deoxycytidine (dcyt_e) + H+ (h_e) -> Deoxycytidine (dcyt_c) + H+ (h_c)  (default)
   Rhea 29975, 29976; MetaNetX MNXR97209

577. Dihydroneopterin aldolase
   Dihydroneopterin -> 2 Amino 4 hydroxy 6 hydroxymethyl 7 8 dihydropteridine + Glycolaldehyde  (default)
   Genes: I6I11_07005
   MetaNetX MNXR138235

578. 2-amino-4-hydroxy-6-hydroxymethyldihydropteridine diphosphokinase
   2 Amino 4 hydroxy 6 hydroxymethyl 7 8 dihydropteridine + ATP -> 2 Amino 4 hydroxy 6 hydroxymethyl 7 8 dihydropteridine diphosphate + AMP + H+  (default)
   Genes: I6I11_07000
   MetaNetX MNXR138523

579. Dihydoorotic acid dehydrogenase (quinone8)
   (S)-Dihydroorotate + Ubiquinone-8 -> Orotate + Ubiquinol-8  (default)
   Genes: I6I11_02410
   Rhea 28687, 28688; MetaNetX MNXR97418

580. Dihydoorotic acid dehydrogenase  irreversible, EC 1.3.99.11
   (S)-Dihydroorotate + O2 -> Hydrogen peroxide + Orotate  (default)
   Genes: I6I11_02410
   Rhea 15441, 15442; MetaNetX MNXR97426

581. DHPt
   4,5-dihydroxy-2,3-pentanedione (dhptd_c) -> 4,5-dihydroxy-2,3-pentanedione (dhptd_e)  (default)

582. Dipeptide transport via ABC system  ala asp
   Ala L asp L + ATP + H2O -> ADP + Ala L asp L + H+ + Phosphate  (default)
   Genes: I6I11_10395 or I6I11_05890
   Rhea 37263, 37264; MetaNetX MNXR97467

583. Dipeptide transport via ABC system  gly glu
   ATP + Gly glu L + H2O -> ADP + Gly glu L + H+ + Phosphate  (default)
   Genes: I6I11_10395 or I6I11_05890
   MetaNetX MNXR97468

584. Dipeptide transport via ABC system  met ala
   ATP + H2O + Met L ala L C8H16N2O3S -> ADP + H+ + Met L ala L C8H16N2O3S + Phosphate  (default)
   Genes: I6I11_10395 or I6I11_05890
   MetaNetX MNXR97470

585. Dipeptide transport via ABC system  gly asp
   ATP + Gly asp L + H2O -> ADP + Gly asp L + H+ + Phosphate  (default)
   Genes: I6I11_10395 or I6I11_05890
   MetaNetX MNXR142734

586. Dipeptide transport via ABC system  gly pro L
   ATP + Gly pro L + H2O -> ADP + Gly pro L + H+ + Phosphate  (default)
   Genes: I6I11_10395 or I6I11_05890
   MetaNetX MNXR97472

587. Aminopeptidase
   Gly pro L + H2O -> Glycine + L-Proline  (default)
   Genes: I6I11_03005

588. Dipeptide transport via ABC system  cgly
   ATP + Cys Gly + H2O -> ADP + Cys Gly + H+ + Phosphate  (default)
   Genes: I6I11_10395 or I6I11_05890
   MetaNetX MNXR96656

589. Dipeptide transport via ABC system  ala glu
   Ala L glu L + ATP + H2O -> ADP + Ala L glu L + H+ + Phosphate  (default)
   Genes: I6I11_10395 or I6I11_05890
   MetaNetX MNXR97474

590. Dipeptide transport via ABC system  gly asn
   ATP + Gly asn L + H2O -> ADP + Gly asn L + H+ + Phosphate  (default)
   Genes: I6I11_10395 or I6I11_05890
   MetaNetX MNXR97479

591. D Amino acid dehydrogenase
   FAD + H2O + D-Lysine -> 6-Amino-2-oxohexanoate + FADH2 + Ammonium + 2 H+  (default)
   Genes: I6I11_03625

592. Deoxyribose transport via ABC system
   ATP + Deoxyribose + H2O -> ADP + Deoxyribose + H+ + Phosphate  (default)
   Genes: I6I11_03435 and I6I11_06215
   MetaNetX MNXR97782

593. S-methyl-5-thio-D-ribose 1-phosphate transport via diffusion
   5-Methylthio-5-deoxy-D-ribulose 1-phosphate (5mdru1p_c) -> 5-Methylthio-5-deoxy-D-ribulose 1-phosphate (5mdru1p_e)  (default)